LSR: pathway-derived functional interactions
Reactome functional interaction network. Organism: Homo sapiens.

- LSR is acted on by [expression control] SRF.
- LSR is functionally linked, without direction, to [same complex, shared input] APOB, APOC1, APOC4.